EC 4.3.1.12: ornithine cyclodeaminase (BRENDA)
Reaction: L-ornithine = L-proline + NH3
Class: Lyases > Carbon-nitrogen lyases > Ammonia-lyases
Synonyms: deaminase, ornithine cyclo-, cyclase, ornithine (deaminating), ornithine cyclase, ornithine cyclase (deaminating), ornithine cyclodeaminase, OCD, ornithine cyclo-deaminase, SsOCD1, ornithine cyclodeamidase, ornithine cyclodeaminase/mucrystaline family protein, AtOCD
BRENDA pathways: arginine metabolism; ornithine metabolism
KEGG pathways: Arginine and proline metabolism; Biosynthesis of secondary metabolites
MetaCyc pathways: L-arginine degradation VII (arginase 3 pathway); L-ornithine degradation I (L-proline biosynthesis); L-proline biosynthesis II (from arginine)

Protein:
- Clostridium botulinum, Clostridium sporogenes, Treponema denticola, Acetoanaerobium sticklandii, Burkholderia cepacia, Pseudomonas putida, Agrobacterium tumefaciens, Rhodobacter sp., Corynebacterium glutamicum, Arabidopsis thaliana [Muth 1974b, Dessaux 1986, Stalon 1987, Sans 1988, Sans 1987, Soto 1994a, Soto 1994b, Alam 2004, Goodman 2004, Fonknechten 2009, Lee 2010, Sharma 2013]
- 2011, wild-type; Sinorhizobium meliloti 2011 [Soto 1994a]
- 41, wild-type; Sinorhizobium meliloti 41 [Soto 1994a]
- 41, wild-type; GR4, wild-type; 2011, wild-type; Sinorhizobium meliloti [Soto 1994a]
- C58, pTi nopaline; Ach5, pTi octopine; Agrobacterium tumefaciens [Schindler 1989]
- GR4, wild-type; Sinorhizobium meliloti GR4, Sinorhizobium meliloti [Soto 1994a, Soto 1994b]
- GV4R10c21; Agrobacterium tumefaciens GV4R10c21 [Dessaux 1986]
- NCBInr database XP_00131964; causes sexually transmitted disease (STD), ornithine cyclodeamidase isoforms are exclusively expressed by the highly virulent isolate; Trichomonas vaginalis [Cuervo 2008]
- National Canners Association, PA 3679; ATCC 7955; Clostridium sporogenes [Costilow 1971, Muth 1974a]
- R10; Agrobacterium tumefaciens R10 [Dessaux 1986]
- chromosomally encoded: R10; C58, pTi nopaline; R10; GV4R10c21; Ti plasmid encoded: G30, pTi octopine; Agrobacterium tumefaciens [Dessaux 1986]
- ocd (Q88H32); Saccharolobus solfataricus, Pseudomonas putida [Ozyurt 2008, Ion 2012, Jensen 2013]

Reaction and mechanism:
- L-ornithine = L-proline + NH3 (mechanism); Clostridium sporogenes [Muth 1974b]

Natural substrates and products:
- ORFC gene product from strain GR4 shows similarity with OCD of Agrobacterium tumefaciens; Sinorhizobium meliloti, Sinorhizobium meliloti GR4 [Soto 1994b]
- enzyme catalyzes the last step in the pathway leading from nopaline or octopine through L-arginine and L-ornithine to L-proline; Agrobacterium tumefaciens [Soto 1994a]
- L-ornithine -> ?; Clostridium sporogenes, Clostridium botulinum, Agrobacterium tumefaciens, Treponema denticola, Agrobacterium tumefaciens GV4R10c21, Agrobacterium tumefaciens R10, Pseudomonas putida, Acetoanaerobium sticklandii, Burkholderia cepacia, Sinorhizobium meliloti, Rhodobacter sp., Sinorhizobium meliloti GR4, Sinorhizobium meliloti 41, Sinorhizobium meliloti 2011 [Costilow 1971, Muth 1974a, Muth 1974b, Dessaux 1986, Stalon 1987, Sans 1988, Sans 1987, Schindler 1989, Soto 1994a, Soto 1994b]
- L-ornithine <=> L-proline + NH3; Acetoanaerobium sticklandii [Fonknechten 2009]
- L-ornithine => L-proline + NH3; Saccharolobus solfataricus [Ozyurt 2008]

Substrates and products:
- L-ornithine -> L-proline + NH3; Clostridium botulinum, Clostridium sporogenes, Agrobacterium tumefaciens, Treponema denticola, Agrobacterium tumefaciens GV4R10c21, Agrobacterium tumefaciens R10, Pseudomonas putida, Acetoanaerobium sticklandii, Burkholderia cepacia, Sinorhizobium meliloti, Rhodobacter sp., Sinorhizobium meliloti GR4, Sinorhizobium meliloti 41, Sinorhizobium meliloti 2011 [Muth 1974b, Dessaux 1986, Stalon 1987, Sans 1988, Sans 1987, Schindler 1989, Soto 1994a, Soto 1994b]
- L-ornithine -> L-proline + NH3 (anaerobic); Clostridium sporogenes [Muth 1974a, Muth 1974b]
- L-ornithine -> L-proline + NH3 (reaction is either irreversible or equilibrium is far in the direction of proline); Clostridium sporogenes [Costilow 1971]
- L-ornithine -> L-proline + NH3 (specific); Clostridium sporogenes [Costilow 1971]

Cofactors:
- ADP (stimulates); Clostridium sporogenes [Muth 1974a]
- ATP (stimulates); Clostridium sporogenes [Muth 1974a]
- NAD+ (1 mol per mol of enzyme); Clostridium sporogenes [Muth 1974a]
- NAD+ (required for maximal activity); Clostridium sporogenes, Agrobacterium tumefaciens, Sinorhizobium meliloti [Costilow 1971, Sans 1988, Sans 1987, Schindler 1989, Soto 1994a]
- NAD+ (stimulates); Agrobacterium tumefaciens [Sans 1987]
- NAD+ (tightly bound); Clostridium sporogenes [Muth 1974a, Muth 1974b]

Activators (+):
- L-arginine (regulates); Agrobacterium tumefaciens [Soto 1994a]
- L-arginine (stimulates, 0.1-1 mM: highest activities, reversed at higher concentrations); Agrobacterium tumefaciens [Sans 1988]

Inhibitors (-):
- iodoacetate; Clostridium sporogenes [Muth 1974a]
- N-ethylmaleimide (2 mM, complete inhibition); Clostridium sporogenes [Muth 1974a]
- O2; Clostridium sporogenes [Muth 1974a]
- p-chloromercuribenzoate (1 mM, complete inhibition); Clostridium sporogenes [Muth 1974a]
- proline (10 mM: 30% inhibition); Agrobacterium tumefaciens [Dessaux 1986]

KM:
- 0.0061 mM for NAD+; Clostridium sporogenes [Costilow 1971]
- 0.25 mM for L-ornithine (0.5 mM NAD+, in the presence of L-arginine); Agrobacterium tumefaciens [Sans 1988]
- 0.25 mM for L-ornithine (OCD, Ach5, in the absence of L-arginine); Agrobacterium tumefaciens [Schindler 1989]
- 0.25 mM for L-ornithine (OCD, C58, in the presence of L-arginine); Agrobacterium tumefaciens [Schindler 1989]
- 1.7 mM for L-ornithine (0.5 mM NAD+, in the absence of L-arginine); Agrobacterium tumefaciens [Sans 1988]
- 1.7 mM for L-ornithine (in the absence of L-arginine , OCD, C58); Agrobacterium tumefaciens [Schindler 1989]
- 11.1 mM for L-ornithine; Clostridium sporogenes [Costilow 1971]
- 2 mM for L-ornithine (0.5 mM NAD+ and 0.1 mM L-arginine, strain GR4); Sinorhizobium meliloti [Soto 1994a]
- 3.3 mM for NADP+; Clostridium sporogenes [Costilow 1971]
- 5 mM for L-ornithine (crude extracts); Agrobacterium tumefaciens [Dessaux 1986]
- 5.5 mM for L-ornithine (in the absence of ADP); Clostridium sporogenes [Muth 1974a]
- 6.2 mM for L-ornithine (in the presence of ADP); Clostridium sporogenes [Muth 1974a]

Specific activity:
- 3.12 µmol/min/mg; Clostridium sporogenes [Costilow 1971]
- 6.84 µmol/min/mg; Clostridium sporogenes [Muth 1974a]

Function:
- malfunction (T-DNA mutants of atocd and AtOCD RNAi plants have 15% higher proline accumulation at low water potential while p5cs1-4/atocd double mutants have 40% higher proline than p5cs1 at low water potential but no change in proline metabolism gene expression); Arabidopsis thaliana [Sharma 2013]
- metabolism (catalyzes step 10 in the ornithine fermentation pathway); Acetoanaerobium sticklandii [Fonknechten 2009]
- physiological function (AtOCD is stress and proline induced and lack of AtOCD expression increases proline accumulation); Arabidopsis thaliana [Sharma 2013]

Expression:
- up-regulated (expression of AtOCD is induced by low water potential stress and by exogenous proline); Arabidopsis thaliana [Sharma 2013]

Localisation:
- plastid; Arabidopsis thaliana [Sharma 2013]

Source tissue:
- cell culture (lysates of parasite culture isolates FF28JT-Rio (low virulent) and FMV-1 (highly virulent)); Trichomonas vaginalis [Cuervo 2008]
- seedling; Arabidopsis thaliana [Sharma 2013]

Subunits:
- dimer (2 * 39500, OCD, Ach5, calculation from sequence of amino acid); Agrobacterium tumefaciens [Schindler 1989]
- dimer (2 * 41500, SDS-PAGE); Clostridium sporogenes [Muth 1974a]
- dimer (2 * 42000, OCD, Ach5, SDS-PAGE); Agrobacterium tumefaciens [Schindler 1989]

Molecular weight:
- 36130 Da (calculated by the database algorithmn, confirmed by PAGE); Trichomonas vaginalis [Cuervo 2008]
- 39500 Da (2 * 39500, OCD, Ach5, calculation from sequence of amino acid); Agrobacterium tumefaciens [Schindler 1989]
- 41500 Da (2 * 41500, SDS-PAGE); Clostridium sporogenes [Muth 1974a]
- 42000 Da (2 * 42000, OCD, Ach5, SDS-PAGE); Agrobacterium tumefaciens [Schindler 1989]
- 80220 Da (amino acid analysis); Clostridium sporogenes [Muth 1974a]
- 81000 Da (equilibrium sedimentation); Clostridium sporogenes [Muth 1974a]

pH optimum:
- 7.5; Agrobacterium tumefaciens [Dessaux 1986]
- 8-8.2; Clostridium sporogenes [Costilow 1971]
- 8-8.5 (OCD, Ach5); Agrobacterium tumefaciens [Schindler 1989]
- 8-9.5 (OCD, C58); Agrobacterium tumefaciens [Schindler 1989]
- 8-9.5 (in the absence of L-arginine); Agrobacterium tumefaciens [Sans 1988, Schindler 1989]
- 8.5-9 (in the presence of L-arginine); Agrobacterium tumefaciens [Sans 1988]

pH range:
- 6-9; Agrobacterium tumefaciens [Dessaux 1986]
- 6.6-9.8 (50% of maximal activity at pH 6.6 and pH 9.8); Clostridium sporogenes [Costilow 1971]

Temperature optimum:
- 25-35 °C (OCD, C58); Agrobacterium tumefaciens [Schindler 1989]
- 25-35 °C (in the absence of L-arginine); Agrobacterium tumefaciens [Sans 1988, Schindler 1989]
- 30-35 °C (OCD, Ach5); Agrobacterium tumefaciens [Schindler 1989]
- 38-42 °C (OCD, C58); Agrobacterium tumefaciens [Schindler 1989]
- 38-42 °C (in the presence of L-arginine); Agrobacterium tumefaciens [Sans 1988, Schindler 1989]
- 44 °C; Clostridium sporogenes [Costilow 1971]

Temperature range:
- 33-52 °C (50% of maximal activity at 33°C and 52°C); Clostridium sporogenes [Costilow 1971]

pI:
- 5.34 (theoretical value); Trichomonas vaginalis [Cuervo 2008]

Stability:
- low concentrations of ornithine stabilize; Clostridium sporogenes [Costilow 1971]
- ornithine, NAD+ and dithiothreitol stabilize; Clostridium sporogenes [Muth 1974a]

Storage:
- -10°C, rapid loss of activity during storage; Clostridium sporogenes [Costilow 1971]
- -20°C, OCD, Arch5, and OCD, C58, stable for several months without loss of activity; Agrobacterium tumefaciens [Schindler 1989]
- 4°C, 50% loss of activity under argon atmosphere within 3 days; Clostridium sporogenes [Muth 1974a]
- crude extracts can be frozen and thawed without significant loss of activity; Sinorhizobium meliloti [Soto 1994a]
- enzyme can be frozen and thawed repeatedly without loss of activity; Agrobacterium tumefaciens [Sans 1987]
- stable for at least 1 year when stored in sealed ampoules in argon atmosphere in liquid nitrogen; Clostridium sporogenes [Muth 1974a]

Oxidation stability:
- addition of dithiothreitol and subsequent incubation in argon atmosphere completely reverses the inhibition caused by oxygen; Clostridium sporogenes [Muth 1974a]
- enzyme activity in the presence of air is 80 to 90% of those in argon atmosphere; Clostridium sporogenes [Costilow 1971]
- enzyme is sensitive to either pure oxygen or air; Clostridium sporogenes [Muth 1974a]

Crystal structure:
- hanging-drop vapor diffusion method, crystal structure of the enzyme in complex with NADH, refined to 1.8 A resolution, crystal structure of crystals grown in presence of L-ornithine, refined to 1.6 A resolution; Pseudomonas putida [Goodman 2004]
- vapor-diffusion method, the best diffraction-quality crystals are obtained from solutions of 40%(v/v) 2-methyl-2,4-pentanediol buffered at pH 6.0 with 0.1 M MES and diffracted X-rays to 1.68 A resolution. Crystals belong to space group P2(1)2(1)2(1), with unit-cell parameters a = 70.0, b = 78.3, c = 119.4 A; Pseudomonas putida [Alam 2004]

Cloning:
- expressed in an ornithine overproducing platform strain with deletions of argR and argF (ORN1) from Corynebacterium glutamicum; Pseudomonas putida [Jensen 2013]
- expression in Escherichia coli; Agrobacterium tumefaciens [Sans 1988, Sans 1987, Schindler 1989]
- expression in Escherichia coli XL-2-Blue; Pseudomonas putida [Alam 2004]
- OCD, Arch5, and OCD, C58; Agrobacterium tumefaciens [Schindler 1989]

Purification:
- partial; Clostridium sporogenes [Costilow 1971]

Application:
- biotechnology (expression of ocd from Pseudomonas putida in an ornithine overproducing platform strain with deletions of argR and argF (ORN1) from Corynebacterium glutamicum results in proline production with yields up to 0.31 g proline/g glucose); Pseudomonas putida [Jensen 2013]

Names used:
- AtOCD; Arabidopsis thaliana [Sharma 2013]
- OCD; Saccharolobus solfataricus, Pseudomonas putida [Ozyurt 2008, Ion 2012, Jensen 2013]
- ornithine cyclo-deaminase; Saccharolobus solfataricus [Ozyurt 2008]
- ornithine cyclodeamidase; Trichomonas vaginalis [Cuervo 2008]
- ornithine cyclodeaminase; Acetoanaerobium sticklandii, Corynebacterium glutamicum, Pseudomonas putida [Fonknechten 2009, Lee 2010, Jensen 2013]
- ornithine cyclodeaminase/mucrystaline family protein; Trichomonas vaginalis [Cuervo 2008]
- SsOCD1; Saccharolobus solfataricus [Ozyurt 2008]

Organism:
- strain ATCC 13032; Corynebacterium glutamicum [Lee 2010]

References:
[Costilow 1971] Costilow, R.N.; Laycock, L. Ornithine cyclase (deaminating). Purification of a protein that converts ornithine to proline and definition of the optimal assay conditions (1971), J. Biol. Chem., 246, 6655-6660.
[Muth 1974a] Muth, W.L.; Costilow, R.N. Ornithine cyclase (deaminating). II. Properties of the homogeneous enzyme (1974), J. Biol. Chem., 249, 7457-7462.
[Muth 1974b] Muth, W.L.; Costilow, R.N. Ornithine cyclase (deaminating). III. Mechanism of the conversion of ornithine to proline (1974), J. Biol. Chem., 249, 7463-7467.
[Dessaux 1986] Dessaux, Y.; Petit, A.; Tempe, J.; Demarez, M.; Legrain, C.; Wiame, J.M. Arginine catabolism in Agrobacterium strains: role of the Ti plasmid (1986), J. Bacteriol., 166, 44-50.
[Stalon 1987] Stalon, V.; Vander Wauven, C.; Momin, P.; Legrain, C. Catabolism of arginine, citrulline and ornithine by Pseudomonas and related bacteria (1987), J. Gen. Microbiol., 133, 2487-2495.
[Sans 1988] Sans, N.; Schindler, U.; Schroeder, J. Ornithine cyclodeaminase from Ti plasmid C58: DNA sequence, enzyme properties and regulation of activity by arginine (1988), Eur. J. Biochem., 173, 123-130.
[Sans 1987] Sans, N.; Schroeder, G.; Schroeder, J. The Noc region of Ti plasmid C58 codes for arginase and ornithine cyclodeaminase (1987), Eur. J. Biochem., 167, 81-87.
[Schindler 1989] Schindler, U.; Sans, N.; Schroeder, J. Ornithine cyclodeaminase from octopine Ti plasmid Ach5: identification, DNA sequence, enzyme properties, and comparison with gene and enzyme from nopaline Ti plasmid C58 (1989), J. Bacteriol., 171, 847-854.
[Soto 1994a] Soto, M.J.; van Dillewijn, P.; Olivares, J.; Toro, N. Ornithine cyclodeaminase activity in Rhizobium meliloti (1994), FEMS Microbiol. Lett., 11, 209-214.
[Soto 1994b] Soto, M.J.; Zorzano, A.; Garcia-Rodriguez, F.M.; Mercado-Blanco, J.; Lopez-Lara, I.M.; Olivares, J.; Toro, N. Identification of a novel Rhizobium meliloti nodulation efficiency nfe gene homolog of Agrobacterium ornithine cyclodeaminase (1994), Mol. Plant Microbe Interact., 7, 703-707.
[Alam 2004] Alam, S.; Wang, S.C.; Ruzicka, F.J.; Frey, P.A.; Wedekind, J.E. Crystallization and X-ray diffraction analysis of ornithine cyclodeaminase from Pseudomonas putida (2004), Acta Crystallogr. Sect. D, 60, 941-944.
[Goodman 2004] Goodman, J.L.; Wang, S.; Alam, S.; Ruzicka, F.J.; Frey, P.A.; Wedekind, J.E. Ornithine cyclodeaminase: structure, mechanism of action, and implications for the mu-crystallin family (2004), Biochemistry, 43, 13883-13891.
[Cuervo 2008] Cuervo, P.; Cupolillo, E.; Britto, C.; Gonzalez, L.J.; Costa e Silva-Filho, F.; Lopes, L.C.; Domont, G.B.; De Jesus, J.B. Differential soluble protein expression between Trichomonas vaginalis isolates exhibiting low and high virulencephenotypes (2008), J. Proteomics, 71, 109-122.
[Ozyurt 2008] Ozyurt, A.S.; Selby, T.L. Computational active site analysis of molecular pathways to improve functional classification of enzymes (2008), Proteins, 72, 184-196.
[Fonknechten 2009] Fonknechten, N.; Perret, A.; Perchat, N.; Tricot, S.; Lechaplais, C.; Vallenet, D.; Vergne, C.; Zaparucha, A.; Le Paslier, D.; Weissenbach, J.; Salanoubat, M. A conserved gene cluster rules anaerobic oxidative degradation of L-ornithine (2009), J. Bacteriol., 191, 3162-3167.
[Lee 2010] Lee, S.Y.; Cho, J.Y.; Lee, H.J.; Kim, Y.H.; Min, J. Enhancement of ornithine production in proline-supplemented Corynebacterium glutamicum by ornithine cyclodeaminase (2010), J. Microbiol. Biotechnol., 20, 127-131.
[Sharma 2013] Sharma, S.; Shinde, S.; Verslues, P.E. Functional characterization of an ornithine cyclodeaminase-like protein of Arabidopsis thaliana (2013), BMC Plant Biol., 13, 182.
[Ion 2012] Ion, B.F.; Bushnell, E.A.; Luna, P.D.; Gauld, J.W. A molecular dynamics (MD) and quantum mechanics/molecular mechanics (QM/MM) study on ornithine cyclodeaminase (OCD): A tale of two iminiums (2012), Int. J. Mol. Sci., 13, 12994-13011.
[Jensen 2013] Jensen, J.V.; Wendisch, V.F. Ornithine cyclodeaminase-based proline production by Corynebacterium glutamicum (2013), Microb. Cell Fact., 12, 63.